MTHFD1 (Homo sapiens): relations recorded in Comparative Toxicogenomics Database
Gene-to-gene relations here were derived automatically, often by joining two papers through a shared chemical. They need not mean that one gene acts on the other.

MTHFD1 has its expression controlled by FGF2 [PMID 37664457]; NOG [PMID 27188386].
MTHFD1 has its state changed by OGA.
MTHFD1 is affected by 1-chloro-2,4-dinitrobenzene; 17beta-estradiol [PMID 16705744, 19167446, 32145629]; 2,2',4,4'-Tetrabromodiphenyl ether [PMID 31675489]; 2,4,6-tribromophenol [PMID 31675489]; 2,4-dibromophenyl 2,4,6-tribromophenyl ether [PMID 31675489]; 3,3',5,5'-tetrabromobisphenol A [PMID 31675489]; 4,4'-sulfonyldiphenol [PMID 34186270]; 5-aza-2'-deoxycytidine [PMID 23300844]; Arsenic Trioxide [PMID 20458559, 28265077]; Bisphenol B [PMID 34186270]; Copper [PMID 20971185]; Enterolactone [PMID 19167446]; N-benzyloxycarbonyl-L-leucyl-L-leucyl-L-leucinal [PMID 28265077]; Resveratrol [PMID 19167446, 23557933]; acrylamide [PMID 32763439]; aflatoxin B1 [PMID 27153756]; all-trans-retinoic acid [PMID 33167477]; aristolochic acid A [PMID 33212167]; atrazine [PMID 22378314, 25929836]; benzo[a]pyrene [PMID 27901495]; bisphenol A [PMID 31601247, 33670352, 34186270, 37567409]; bisphenol F [PMID 34186270]; cadmium atom [PMID 35301059]; cisplatin [PMID 23300844]; cobalt dichloride [PMID 19320972, 19376846].
MTHFD1 is affected by copper(II) sulfate [PMID 19549813]; coumestrol [PMID 19167446]; cyclosporin A [PMID 20106945, 25562108]; decabromodiphenyl ether [PMID 31675489]; deguelin [PMID 33512557]; dioxygen [PMID 22629407, 26516004]; dorsomorphin [PMID 27188386]; doxorubicin [PMID 29385562, 29803840]; entinostat [PMID 26272509, 27188386]; enzyme inhibitor [PMID 23301498]; genistein [PMID 16705744]; hydroquinone [PMID 31256213]; ivermectin [PMID 32959892]; lead(0) [PMID 19921347]; menadione [PMID 20044591]; methyl methanesulfonate [PMID 23649840]; paracetamol [PMID 17562736, 25704631, 29067470]; ribonucleotide; rotenone [PMID 28374803, 29955902]; sodium arsenite [PMID 34032870]; sunitinib [PMID 31533062]; temozolomide [PMID 31758290]; thapsigargin [PMID 22378314]; trichostatin A [PMID 24935251, 26272509, 27188386]; tunicamycin [PMID 22378314].
MTHFD1 is affected by urethane [PMID 28818685]; valproic acid [PMID 23179753, 24383497, 24935251, 25979313, 26272509, 27188386]; vorinostat [PMID 27188386]; zinc sulfate [PMID 12756304].